Equation: 5-phospho-alpha-D-ribose 1-diphosphate + 4-hydroxybenzoate + H(+) = 4-(beta-D-ribofuranosyl)phenol 5'-phosphate + CO2 + diphosphate
Left side:
- 5-phospho-alpha-D-ribose 1-diphosphate [5-O-phosphonato-α-D-ribofuranosyl diphosphate(5−)]: CHEBI:58017; formula C5H8O14P3, charge -5; SMILES O=P([O-])([O-])OC[C@H]1O[C@H](OP(=O)([O-])OP(=O)([O-])[O-])[C@H](O)[C@@H]1O
- 4-hydroxybenzoate: CHEBI:17879; formula C7H5O3, charge -1; SMILES O=C([O-])c1ccc(O)cc1
- H(+) [hydron]: CHEBI:15378; formula H, charge 1; SMILES [H+]
Right side:
- 4-(beta-D-ribofuranosyl)phenol 5'-phosphate [4-(5-O-phosphonato-β-D-ribofuranosyl)phenol(2−)]: CHEBI:82767; formula C11H13O8P, charge -2; SMILES O=P([O-])([O-])OC[C@H]1O[C@@H](c2ccc(O)cc2)[C@H](O)[C@@H]1O
- CO2 [carbon dioxide]: CHEBI:16526; formula CO2, charge 0; SMILES O=C=O
- diphosphate [diphosphate(3−)]: CHEBI:33019; formula HO7P2, charge -3; SMILES O=P([O-])([O-])OP(=O)([O-])O
Reaction SMILES (left to right): O=P([O-])([O-])OC[C@H]1O[C@H](OP(=O)([O-])OP(=O)([O-])[O-])[C@H](O)[C@@H]1O.O=C([O-])C1=CC=C(O)C=C1.[H+]>>O=P([O-])([O-])OC[C@H]1O[C@@H](C2=CC=C(O)C=C2)[C@H](O)[C@@H]1O.O=C=O.O=P([O-])([O-])OP(=O)([O-])O
Status: approved, chemically balanced.

Enzymes curated in Swiss-Prot (3 proteins, 3 organisms):
- Methanocaldococcus jannaschii (strain ATCC 43067 / DSM 2661 / JAL-1 / JCM 10045 / NBRC 100440) (Methanococcus jannaschii): MJ1427 (Q58822; physiological direction left-to-right; experimental; PMID:21634403)
- Archaeoglobus fulgidus (strain ATCC 49558 / DSM 4304 / JCM 9628 / NBRC 100126 / VC-16): AF_2089 (O28190; physiological direction left-to-right; by similarity)
- Methanothermobacter thermautotrophicus (strain ATCC 29096 / DSM 1053 / JCM 10044 / NBRC 100330 / Delta H) (Methanobacterium thermoautotrophicum): MTH_830 (O26918; physiological direction left-to-right; by similarity)

Literature: PMID:15262968, PMID:21634403, PMID:9698382, PMID:12142414

Enzyme classification: EC 2.4.2.54, beta-ribofuranosylphenol 5'-phosphate synthase
Gene Ontology function: GO:0043793 beta-ribofuranosylaminobenzene 5'-phosphate synthase activity
Cross-references: MetaCyc RXN-8124; KEGG R10337
Rhea entry RHEA:48556.
